Enzyme: phenylalanine(histidine) transaminase
EC 2.6.1.58
Class: Transferases > Transferring nitrogenous groups > Transaminases
Systematic name: L-phenylalanine:pyruvate aminotransferase
Also called: phenylalanine (histidine) aminotransferase; phenylalanine(histidine):pyruvate aminotransferase; histidine:pyruvate aminotransferase; L-phenylalanine(L-histidine):pyruvate aminotransferase

## Reaction
* L-phenylalanine + pyruvate = phenylpyruvate + L-alanine

## Reactions in KEGG
* L-Tyrosine + Pyruvate <=> 3-(4-Hydroxyphenyl)pyruvate + L-Alanine (R09254)
* L-Phenylalanine + Pyruvate <=> Phenylpyruvate + L-Alanine (R00692)

## Substrates
* L-phenylalanine; pyruvate

## Products
* phenylpyruvate; L-alanine

## Pathways
* Tyrosine metabolism (map00350)
* Phenylalanine metabolism (map00360)
* Phenylalanine, tyrosine and tryptophan biosynthesis (map00400)
* Tropane, piperidine and pyridine alkaloid biosynthesis (map00960)
* Metabolic pathways (map01100)
* Biosynthesis of secondary metabolites (map01110)

## Comment
* L-Histidine and L-tyrosine can act instead of L-phenylalanine; in the reverse reaction, L-methionine, L-serine and L-glutamine can replace L-alanine.

## Orthologs
* aromatic amino acid aminotransferase II (ARO9, K05821): budding yeast ARO9

## History
* EC 2.6.1.58 created 1978

## References
* Minatogawa Y et al. Species distribution and properties of hepatic phenylalanine (histidine):pyruvate aminotransferase. Hoppe Seylers Z Physiol Chem 358:59-67 (1977) PMID:14070
